# SAL1, ["bifunctional 3'(2'),5'-bisphosphate nucleotidase and inositol polyphosphate 1-phosphatase"] (Arabidopsis thaliana)

Lipid-related gene in the LIPID MAPS Proteome Database (LMP011251). Gene ID 836519. UniProt Q42546.

Synonyms: ALTERED EXPRESSION OF APX2 8; ALX8; ATSAL1; FIERY1; FRY1; HIGH EXPRESSION OF OSMOTICALLY RESPONSIVE GENES 2; HOS2; MBM17.8; MBM17_8; RON1; ROTUNDA 1; SAL1
EC Number: 3.1.3.7
Catalytic Activity: 1D-myo-inositol 1,4-bisphosphate + H(2)O = 1D- myo-inositol 4-phosphate + phosphate.
Catalytic Activity: Adenosine 3',5'-bisphosphate + H(2)O = adenosine 5'-phosphate + phosphate.
Cofactor: Name=Mg(2+); Xref=ChEBI:CHEBI:18420;
Enzyme Regulation: Inhibited by Li(+) (IC(50)=0.20 millimolar) and Na(+) (IC(50)=200 millimolar).
Function: Converts adenosine 3'-phosphate 5'-phosphosulfate (PAPS) to adenosine 5'-phosphosulfate (APS) and 3'(2')-phosphoadenosine 5'- phosphate (PAP) to AMP. May regulate the flux of sulfur in the sulfur-activation pathway by converting PAPS to APS. May play a role in the biosynthesis of sulfate conjugates and RNA processing. Is also able to hydrolyze inositol 1,4-bisphosphate and inositol 1,3,4-trisphosphate. Could be considered as a negative regulator of abscisic acid (ABA)- and stress-responsive genes, through modulating the inositol 1,4,5-trisphosphate (IP3) turnover. Is also involved in salt tolerance. Acts as a suppressor of virus- and transgene-induced silencing. {ECO:0000269 PubMed:11485991, ECO:0000269 PubMed:17993620, ECO:0000269 PubMed:8721754}.
Pathway: Signal transduction; phosphatidylinositol signaling pathway.
Similarity: Belongs to the inositol monophosphatase family. {ECO:0000305}.
Tissue Specificity: Expressed in roots, leaves, stems, flowers and siliques. {ECO:0000269 PubMed:10205895, ECO:0000269 PubMed:11485991}.
KEGG pathways: Inositol phosphate metabolism; Metabolic pathways; Sulfur metabolism
GO function: 3'(2'),5'-bisphosphate nucleotidase activity (IEA); inositol-1,4-bisphosphate 1-phosphatase activity (IEA); metal ion binding (IEA)
GO process: abscisic acid-activated signaling pathway (IEA); phosphatidylinositol phosphorylation (IEA); sulfur compound metabolic process (IEA)
Domains: 3(2),5 -bisphosphate nucleotidase HAL2; Inositol monophosphatase, metal-binding site; Inositol_monophosphatase